Tex22 (MGI:MGI:1922921)
GO-CAM causal activity model. Organism: Mus musculus.

Annotated activities:
- Tex22 has no recorded biological process [no data found: GO_REF:0000015]
- Tex22 has no recorded molecular function [no data found: GO_REF:0000015]
Other statements:
- Tex22 (located in cytoplasm) [direct assay: PMID 12359214]